# ModE regulon

Organism: Chlorobaculum parvum NCIB 8327
Source: RegPrecise 3
Regulator type: Transcription factor
Regulation mode: repressor (activator)
Size: 5 genes in 2 operons
Method: comparative genomics reconstruction; positions are relative to the first gene's start codon

Regulated operons:
- modX. Site: ATTCGTTATATTTGTAAGAACATAACGAAT at -90 (score 6.1). Genes: modX (Cpar_0441): Predicted molybdate-binding protein.
- modD-modA-modB-modC. Site: AATCGTTATTTCCTGTAAGACATATCGAAA at -151 (score 6.4). Genes: modD (Cpar_0446): Molybdenum transport system protein ModD; modA (Cpar_0445): Molybdenum ABC transporter, periplasmic molybdenum-binding protein ModA (TC 3.A.1.8.1); modB (Cpar_0444): Molybdenum transport system permease protein ModB (TC 3.A.1.8.1); modC (Cpar_0443): Molybdenum transport ATP-binding protein ModC (TC 3.A.1.8.1).

Biological process: Molybdopterin biosynthesis
Effector: Molybdate
Regulator family: ModE
Regulator locus tag: Cpar_1630
Regulog: ModE - Chlorobiales
